MNXR184087: reaction in the MetaNetX namespace

Reaction: 2 FERRICYTOCHROME-B5 (MNXM726595) + 1,2-di-(9Z,12Z,15Z-octadecatrienoyl)-sn-glycero-3-phosphocholine (MNXM9575) + 2 H2O (WATER) = 2 FERROCYTOCHROME-B5 (MNXM726613) + O2 (MNXM735438) + 1-(9Z,12Z-octadecadienoyl)-2-(9Z,12Z,15Z-octadecatrienoyl)-sn-glycero-3-phosphocholine (MNXM7978)
Not balanced or not checked.

The same reaction in each source database:
- ModelSEED rxn41503: O2 + 2 H+ + 1-(9Z,12Z-octadecadienoyl)-2-(9Z,12Z,15Z-octadecatrienoyl)-sn-glycero-3-phosphocholine + 2 FERROCYTOCHROME-B5 = 2 H2O + 1,2-(9Z,12Z,15Z-octadecatrienoyl)-sn-glycero-3-phosphocholine + 2 FERRICYTOCHROME-B5
